ModelSEED biochemistry: EC 3.6.3 (part 10 of 11)

925 reactions.

H2O [inside] + ATP [inside] + Clarithromycin [inside] => ADP [inside] + Phosphate [inside] + H+ [inside] + Clarithromycin [outside]
  xenobiotic-transporting ATPase, rxn18760; EC 3.6.3.44; dG'0 -6.3 +/- 0.1 kcal/mol (eQuilibrator); MetaCyc 3.6.3.44-RXN; also called ATP phosphohydrolase (steroid-exporting); ATP phosphohydrolase (xenobiotic-exporting); MDR protein; P-glycoprotein
H2O [inside] + ATP [inside] + Roxithromycin [inside] => ADP [inside] + Phosphate [inside] + H+ [inside] + Roxithromycin [outside]
  xenobiotic-transporting ATPase, rxn18761; EC 3.6.3.44; dG'0 -6.3 +/- 0.1 kcal/mol (eQuilibrator); MetaCyc 3.6.3.44-RXN; also called ATP phosphohydrolase (steroid-exporting); ATP phosphohydrolase (xenobiotic-exporting); MDR protein; P-glycoprotein
H2O [inside] + ATP [inside] + Mycinamicin III [inside] => ADP [inside] + Phosphate [inside] + H+ [inside] + Mycinamicin III [outside]
  xenobiotic-transporting ATPase, rxn18762; EC 3.6.3.44; dG'0 -6.3 +/- 0.1 kcal/mol (eQuilibrator); MetaCyc 3.6.3.44-RXN; also called ATP phosphohydrolase (steroid-exporting); ATP phosphohydrolase (xenobiotic-exporting); MDR protein; P-glycoprotein
H2O [inside] + ATP [inside] + Mycinamicin IV [inside] => ADP [inside] + Phosphate [inside] + H+ [inside] + Mycinamicin IV [outside]
  xenobiotic-transporting ATPase, rxn18763; EC 3.6.3.44; dG'0 -6.3 +/- 0.1 kcal/mol (eQuilibrator); MetaCyc 3.6.3.44-RXN; also called ATP phosphohydrolase (steroid-exporting); ATP phosphohydrolase (xenobiotic-exporting); MDR protein; P-glycoprotein
H2O [inside] + ATP [inside] + Mycinamicin II [inside] => ADP [inside] + Phosphate [inside] + H+ [inside] + Mycinamicin II [outside]
  xenobiotic-transporting ATPase, rxn18764; EC 3.6.3.44; dG'0 -6.3 +/- 0.1 kcal/mol (eQuilibrator); MetaCyc 3.6.3.44-RXN; also called ATP phosphohydrolase (steroid-exporting); ATP phosphohydrolase (xenobiotic-exporting); MDR protein; P-glycoprotein
H2O [inside] + ATP [inside] + Mycinamicin VI [inside] => ADP [inside] + Phosphate [inside] + H+ [inside] + Mycinamicin VI [outside]
  xenobiotic-transporting ATPase, rxn18765; EC 3.6.3.44; dG'0 -6.3 +/- 0.1 kcal/mol (eQuilibrator); MetaCyc 3.6.3.44-RXN; also called ATP phosphohydrolase (steroid-exporting); ATP phosphohydrolase (xenobiotic-exporting); MDR protein; P-glycoprotein
H2O [inside] + ATP [inside] + Mycinamicin V [inside] => ADP [inside] + Phosphate [inside] + H+ [inside] + Mycinamicin V [outside]
  xenobiotic-transporting ATPase, rxn18766; EC 3.6.3.44; dG'0 -6.3 +/- 0.1 kcal/mol (eQuilibrator); MetaCyc 3.6.3.44-RXN; also called ATP phosphohydrolase (steroid-exporting); ATP phosphohydrolase (xenobiotic-exporting); MDR protein; P-glycoprotein
H2O [inside] + ATP [inside] + L-Oleandrosyl-oleandolide [inside] => ADP [inside] + Phosphate [inside] + H+ [inside] + L-Oleandrosyl-oleandolide [outside]
  xenobiotic-transporting ATPase, rxn18767; EC 3.6.3.44; dG'0 -6.3 +/- 0.1 kcal/mol (eQuilibrator); MetaCyc 3.6.3.44-RXN; also called ATP phosphohydrolase (steroid-exporting); ATP phosphohydrolase (xenobiotic-exporting); MDR protein; P-glycoprotein
H2O [inside] + ATP [inside] + L-Olivosyl-oleandolide [inside] => ADP [inside] + Phosphate [inside] + H+ [inside] + L-Olivosyl-oleandolide [outside]
  xenobiotic-transporting ATPase, rxn18768; EC 3.6.3.44; dG'0 -6.3 +/- 0.1 kcal/mol (eQuilibrator); MetaCyc 3.6.3.44-RXN; also called ATP phosphohydrolase (steroid-exporting); ATP phosphohydrolase (xenobiotic-exporting); MDR protein; P-glycoprotein
H2O [inside] + ATP [inside] + Oleandolide [inside] => ADP [inside] + Phosphate [inside] + H+ [inside] + Oleandolide [outside]
  xenobiotic-transporting ATPase, rxn18769; EC 3.6.3.44; dG'0 -6.3 +/- 0.1 kcal/mol (eQuilibrator); MetaCyc 3.6.3.44-RXN; also called ATP phosphohydrolase (steroid-exporting); ATP phosphohydrolase (xenobiotic-exporting); MDR protein; P-glycoprotein
H2O [inside] + ATP [inside] + YC-17 [inside] => ADP [inside] + Phosphate [inside] + H+ [inside] + YC-17 [outside]
  xenobiotic-transporting ATPase, rxn18770; EC 3.6.3.44; dG'0 -6.3 +/- 0.1 kcal/mol (eQuilibrator); MetaCyc 3.6.3.44-RXN; also called ATP phosphohydrolase (steroid-exporting); ATP phosphohydrolase (xenobiotic-exporting); MDR protein; P-glycoprotein
H2O [inside] + ATP [inside] + 10-Deoxymethynolide [inside] => ADP [inside] + Phosphate [inside] + H+ [inside] + 10-Deoxymethynolide [outside]
  xenobiotic-transporting ATPase, rxn18771; EC 3.6.3.44; dG'0 -6.3 +/- 0.1 kcal/mol (eQuilibrator); MetaCyc 3.6.3.44-RXN; also called ATP phosphohydrolase (steroid-exporting); ATP phosphohydrolase (xenobiotic-exporting); MDR protein; P-glycoprotein
H2O [inside] + ATP [inside] + Methymycin [inside] => ADP [inside] + Phosphate [inside] + H+ [inside] + Methymycin [outside]
  xenobiotic-transporting ATPase, rxn18772; EC 3.6.3.44; dG'0 -6.3 +/- 0.1 kcal/mol (eQuilibrator); MetaCyc 3.6.3.44-RXN; also called ATP phosphohydrolase (steroid-exporting); ATP phosphohydrolase (xenobiotic-exporting); MDR protein; P-glycoprotein
H2O [inside] + ATP [inside] + Neomethymycin [inside] => ADP [inside] + Phosphate [inside] + H+ [inside] + Neomethymycin [outside]
  xenobiotic-transporting ATPase, rxn18773; EC 3.6.3.44; dG'0 -6.3 +/- 0.1 kcal/mol (eQuilibrator); MetaCyc 3.6.3.44-RXN; also called ATP phosphohydrolase (steroid-exporting); ATP phosphohydrolase (xenobiotic-exporting); MDR protein; P-glycoprotein
H2O [inside] + ATP [inside] + Narbomycin [inside] => ADP [inside] + Phosphate [inside] + H+ [inside] + Narbomycin [outside]
  xenobiotic-transporting ATPase, rxn18774; EC 3.6.3.44; dG'0 -6.3 +/- 0.1 kcal/mol (eQuilibrator); MetaCyc 3.6.3.44-RXN; also called ATP phosphohydrolase (steroid-exporting); ATP phosphohydrolase (xenobiotic-exporting); MDR protein; P-glycoprotein
H2O [inside] + ATP [inside] + Pikromycin [inside] => ADP [inside] + Phosphate [inside] + H+ [inside] + Pikromycin [outside]
  xenobiotic-transporting ATPase, rxn18775; EC 3.6.3.44; dG'0 -6.3 +/- 0.1 kcal/mol (eQuilibrator); MetaCyc 3.6.3.44-RXN; also called ATP phosphohydrolase (steroid-exporting); ATP phosphohydrolase (xenobiotic-exporting); MDR protein; P-glycoprotein
H2O [inside] + ATP [inside] + 3-O-Mycarosylerythronolide B [inside] => ADP [inside] + Phosphate [inside] + H+ [inside] + 3-O-Mycarosylerythronolide B [outside]
  xenobiotic-transporting ATPase, rxn18776; EC 3.6.3.44; dG'0 -6.3 +/- 0.1 kcal/mol (eQuilibrator); MetaCyc 3.6.3.44-RXN; also called ATP phosphohydrolase (steroid-exporting); ATP phosphohydrolase (xenobiotic-exporting); MDR protein; P-glycoprotein
H2O [inside] + ATP [inside] + Clindamycin [inside] => ADP [inside] + Phosphate [inside] + H+ [inside] + Clindamycin [outside]
  xenobiotic-transporting ATPase, rxn18777; EC 3.6.3.44; dG'0 -6.3 +/- 0.1 kcal/mol (eQuilibrator); MetaCyc 3.6.3.44-RXN; also called ATP phosphohydrolase (steroid-exporting); ATP phosphohydrolase (xenobiotic-exporting); MDR protein; P-glycoprotein
H2O [inside] + ATP [inside] + lincomycin A [inside] => ADP [inside] + Phosphate [inside] + H+ [inside] + lincomycin A [outside]
  xenobiotic-transporting ATPase, rxn18778; EC 3.6.3.44; dG'0 -6.3 +/- 0.1 kcal/mol (eQuilibrator); MetaCyc 3.6.3.44-RXN; also called ATP phosphohydrolase (steroid-exporting); ATP phosphohydrolase (xenobiotic-exporting); MDR protein; P-glycoprotein
H2O [inside] + ATP [inside] + N-demethyllincomycin [inside] => ADP [inside] + Phosphate [inside] + H+ [inside] + N-demethyllincomycin [outside]
  xenobiotic-transporting ATPase, rxn18779; EC 3.6.3.44; dG'0 -6.3 +/- 0.1 kcal/mol (eQuilibrator); MetaCyc 3.6.3.44-RXN; also called ATP phosphohydrolase (steroid-exporting); ATP phosphohydrolase (xenobiotic-exporting); MDR protein; P-glycoprotein
H2O [inside] + ATP [inside] + lincomycin B [inside] => ADP [inside] + Phosphate [inside] + H+ [inside] + lincomycin B [outside]
  xenobiotic-transporting ATPase, rxn18780; EC 3.6.3.44; dG'0 -6.3 +/- 0.1 kcal/mol (eQuilibrator); MetaCyc 3.6.3.44-RXN; also called ATP phosphohydrolase (steroid-exporting); ATP phosphohydrolase (xenobiotic-exporting); MDR protein; P-glycoprotein
H2O [inside] + ATP [inside] + 8,8a-Deoxyoleandolide [inside] => ADP [inside] + Phosphate [inside] + H+ [inside] + 8,8a-Deoxyoleandolide [outside]
  xenobiotic-transporting ATPase, rxn18781; EC 3.6.3.44; dG'0 -6.3 +/- 0.1 kcal/mol (eQuilibrator); MetaCyc 3.6.3.44-RXN; also called ATP phosphohydrolase (steroid-exporting); ATP phosphohydrolase (xenobiotic-exporting); MDR protein; P-glycoprotein
H2O [inside] + ATP [inside] + carbomycin [inside] => ADP [inside] + Phosphate [inside] + H+ [inside] + carbomycin [outside]
  xenobiotic-transporting ATPase, rxn18783; EC 3.6.3.44; dG'0 -6.3 +/- 0.1 kcal/mol (eQuilibrator); MetaCyc 3.6.3.44-RXN; also called ATP phosphohydrolase (steroid-exporting); ATP phosphohydrolase (xenobiotic-exporting); MDR protein; P-glycoprotein
H2O [inside] + ATP [inside] + Erythromycin C [inside] => ADP [inside] + Phosphate [inside] + H+ [inside] + Erythromycin C [outside]
  xenobiotic-transporting ATPase, rxn18784; EC 3.6.3.44; dG'0 -6.3 +/- 0.1 kcal/mol (eQuilibrator); MetaCyc 3.6.3.44-RXN; also called ATP phosphohydrolase (steroid-exporting); ATP phosphohydrolase (xenobiotic-exporting); MDR protein; P-glycoprotein
H2O [inside] + ATP [inside] + Plicamycin [inside] => ADP [inside] + Phosphate [inside] + H+ [inside] + Plicamycin [outside]
  xenobiotic-transporting ATPase, rxn18785; EC 3.6.3.44; dG'0 -6.3 +/- 0.1 kcal/mol (eQuilibrator); MetaCyc 3.6.3.44-RXN; also called ATP phosphohydrolase (steroid-exporting); ATP phosphohydrolase (xenobiotic-exporting); MDR protein; P-glycoprotein
H2O [inside] + ATP [inside] + Daunomycin [inside] => ADP [inside] + Phosphate [inside] + H+ [inside] + Daunomycin [outside]
  xenobiotic-transporting ATPase, rxn18786; EC 3.6.3.44; dG'0 -6.3 +/- 0.1 kcal/mol (eQuilibrator); MetaCyc 3.6.3.44-RXN; Rhea 33147, 33148, 33149, 33150; also called ATP phosphohydrolase (steroid-exporting); ATP phosphohydrolase (xenobiotic-exporting); MDR protein; P-glycoprotein
H2O [inside] + ATP [inside] + Premithramycinone [inside] => ADP [inside] + Phosphate [inside] + H+ [inside] + Premithramycinone [outside]
  xenobiotic-transporting ATPase, rxn18787; EC 3.6.3.44; dG'0 -6.3 +/- 0.1 kcal/mol (eQuilibrator); MetaCyc 3.6.3.44-RXN; also called ATP phosphohydrolase (steroid-exporting); ATP phosphohydrolase (xenobiotic-exporting); MDR protein; P-glycoprotein
H2O [inside] + ATP [inside] + Premithramycin A1 [inside] => ADP [inside] + Phosphate [inside] + H+ [inside] + Premithramycin A1 [outside]
  xenobiotic-transporting ATPase, rxn18788; EC 3.6.3.44; dG'0 -6.3 +/- 0.1 kcal/mol (eQuilibrator); MetaCyc 3.6.3.44-RXN; also called ATP phosphohydrolase (steroid-exporting); ATP phosphohydrolase (xenobiotic-exporting); MDR protein; P-glycoprotein
H2O [inside] + ATP [inside] + Adriamycin [inside] => ADP [inside] + Phosphate [inside] + H+ [inside] + Adriamycin [outside]
  xenobiotic-transporting ATPase, rxn18789; EC 3.6.3.44; dG'0 -6.3 +/- 0.1 kcal/mol (eQuilibrator); MetaCyc 3.6.3.44-RXN; also called ATP phosphohydrolase (steroid-exporting); ATP phosphohydrolase (xenobiotic-exporting); MDR protein; P-glycoprotein
H2O [inside] + ATP [inside] + Spiramycin [inside] => ADP [inside] + Phosphate [inside] + H+ [inside] + Spiramycin [outside]
  xenobiotic-transporting ATPase, rxn18790; EC 3.6.3.44; dG'0 -6.3 +/- 0.1 kcal/mol (eQuilibrator); MetaCyc 3.6.3.44-RXN; also called ATP phosphohydrolase (steroid-exporting); ATP phosphohydrolase (xenobiotic-exporting); MDR protein; P-glycoprotein
H2O [inside] + ATP [inside] + Neamine [inside] => ADP [inside] + Phosphate [inside] + H+ [inside] + Neamine [outside]
  xenobiotic-transporting ATPase, rxn18791; EC 3.6.3.44; dG'0 -6.3 +/- 0.1 kcal/mol (eQuilibrator); MetaCyc 3.6.3.44-RXN; also called ATP phosphohydrolase (steroid-exporting); ATP phosphohydrolase (xenobiotic-exporting); MDR protein; P-glycoprotein
H2O [inside] + ATP [inside] + kanamycin D [inside] => ADP [inside] + Phosphate [inside] + H+ [inside] + kanamycin D [outside]
  xenobiotic-transporting ATPase, rxn18792; EC 3.6.3.44; dG'0 -6.3 +/- 0.1 kcal/mol (eQuilibrator); MetaCyc 3.6.3.44-RXN; also called ATP phosphohydrolase (steroid-exporting); ATP phosphohydrolase (xenobiotic-exporting); MDR protein; P-glycoprotein
H2O [inside] + ATP [inside] + 3''-deamino-3''-hydroxykanamycin B [inside] => ADP [inside] + Phosphate [inside] + H+ [inside] + 3''-deamino-3''-hydroxykanamycin B [outside]
  xenobiotic-transporting ATPase, rxn18793; EC 3.6.3.44; dG'0 -6.3 +/- 0.1 kcal/mol (eQuilibrator); MetaCyc 3.6.3.44-RXN; also called ATP phosphohydrolase (steroid-exporting); ATP phosphohydrolase (xenobiotic-exporting); MDR protein; P-glycoprotein
H2O [inside] + ATP [inside] + Butirosin A [inside] => ADP [inside] + Phosphate [inside] + H+ [inside] + Butirosin A [outside]
  xenobiotic-transporting ATPase, rxn18794; EC 3.6.3.44; dG'0 -6.3 +/- 0.1 kcal/mol (eQuilibrator); MetaCyc 3.6.3.44-RXN; also called ATP phosphohydrolase (steroid-exporting); ATP phosphohydrolase (xenobiotic-exporting); MDR protein; P-glycoprotein
H2O [inside] + ATP [inside] + Neomycin C [inside] => ADP [inside] + Phosphate [inside] + H+ [inside] + Neomycin C [outside]
  xenobiotic-transporting ATPase, rxn18795; EC 3.6.3.44; dG'0 -6.3 +/- 0.1 kcal/mol (eQuilibrator); MetaCyc 3.6.3.44-RXN; also called ATP phosphohydrolase (steroid-exporting); ATP phosphohydrolase (xenobiotic-exporting); MDR protein; P-glycoprotein
H2O [inside] + ATP [inside] + Neomycin B [inside] => ADP [inside] + Phosphate [inside] + H+ [inside] + Neomycin B [outside]
  xenobiotic-transporting ATPase, rxn18796; EC 3.6.3.44; dG'0 -6.3 +/- 0.1 kcal/mol (eQuilibrator); MetaCyc 3.6.3.44-RXN; also called ATP phosphohydrolase (steroid-exporting); ATP phosphohydrolase (xenobiotic-exporting); MDR protein; P-glycoprotein
H2O [inside] + ATP [inside] + Vistamycin [inside] => ADP [inside] + Phosphate [inside] + H+ [inside] + Vistamycin [outside]
  xenobiotic-transporting ATPase, rxn18797; EC 3.6.3.44; dG'0 -6.3 +/- 0.1 kcal/mol (eQuilibrator); MetaCyc 3.6.3.44-RXN; also called ATP phosphohydrolase (steroid-exporting); ATP phosphohydrolase (xenobiotic-exporting); MDR protein; P-glycoprotein
H2O [inside] + ATP [inside] + 6-O-Glc-paromamine [inside] => ADP [inside] + Phosphate [inside] + H+ [inside] + 6-O-Glc-paromamine [outside]
  xenobiotic-transporting ATPase, rxn18798; EC 3.6.3.44; dG'0 -6.3 +/- 0.1 kcal/mol (eQuilibrator); MetaCyc 3.6.3.44-RXN; also called ATP phosphohydrolase (steroid-exporting); ATP phosphohydrolase (xenobiotic-exporting); MDR protein; P-glycoprotein
H2O [inside] + ATP [inside] + Tobramycin [inside] => ADP [inside] + Phosphate [inside] + H+ [inside] + Tobramycin [outside]
  xenobiotic-transporting ATPase, rxn18799; EC 3.6.3.44; dG'0 -6.3 +/- 0.1 kcal/mol (eQuilibrator); MetaCyc 3.6.3.44-RXN; also called ATP phosphohydrolase (steroid-exporting); ATP phosphohydrolase (xenobiotic-exporting); MDR protein; P-glycoprotein
H2O [inside] + ATP [inside] + Apramycin [inside] => ADP [inside] + Phosphate [inside] + H+ [inside] + Apramycin [outside]
  xenobiotic-transporting ATPase, rxn18800; EC 3.6.3.44; dG'0 -6.3 +/- 0.1 kcal/mol (eQuilibrator); MetaCyc 3.6.3.44-RXN; also called ATP phosphohydrolase (steroid-exporting); ATP phosphohydrolase (xenobiotic-exporting); MDR protein; P-glycoprotein
H2O [inside] + ATP [inside] + Nebramycin factor 5' [inside] => ADP [inside] + Phosphate [inside] + H+ [inside] + Nebramycin factor 5' [outside]
  xenobiotic-transporting ATPase, rxn18801; EC 3.6.3.44; dG'0 -6.3 +/- 0.1 kcal/mol (eQuilibrator); MetaCyc 3.6.3.44-RXN; also called ATP phosphohydrolase (steroid-exporting); ATP phosphohydrolase (xenobiotic-exporting); MDR protein; P-glycoprotein
H2O [inside] + ATP [inside] + Nebramycin factor 4 [inside] => ADP [inside] + Phosphate [inside] + H+ [inside] + Nebramycin factor 4 [outside]
  xenobiotic-transporting ATPase, rxn18802; EC 3.6.3.44; dG'0 -6.3 +/- 0.1 kcal/mol (eQuilibrator); MetaCyc 3.6.3.44-RXN; also called ATP phosphohydrolase (steroid-exporting); ATP phosphohydrolase (xenobiotic-exporting); MDR protein; P-glycoprotein
H2O [inside] + ATP [inside] + 3'-deoxycarbamoylkanamycin C [inside] => ADP [inside] + Phosphate [inside] + H+ [inside] + 3'-deoxycarbamoylkanamycin C [outside]
  xenobiotic-transporting ATPase, rxn18803; EC 3.6.3.44; dG'0 -6.3 +/- 0.1 kcal/mol (eQuilibrator); MetaCyc 3.6.3.44-RXN; also called ATP phosphohydrolase (steroid-exporting); ATP phosphohydrolase (xenobiotic-exporting); MDR protein; P-glycoprotein
H2O [inside] + ATP [inside] + dibekacin [inside] => ADP [inside] + Phosphate [inside] + H+ [inside] + dibekacin [outside]
  xenobiotic-transporting ATPase, rxn18804; EC 3.6.3.44; dG'0 -6.3 +/- 0.1 kcal/mol (eQuilibrator); MetaCyc 3.6.3.44-RXN; also called ATP phosphohydrolase (steroid-exporting); ATP phosphohydrolase (xenobiotic-exporting); MDR protein; P-glycoprotein
H2O [inside] + ATP [inside] + arbekacin [inside] => ADP [inside] + Phosphate [inside] + H+ [inside] + arbekacin [outside]
  xenobiotic-transporting ATPase, rxn18805; EC 3.6.3.44; dG'0 -6.3 +/- 0.1 kcal/mol (eQuilibrator); MetaCyc 3.6.3.44-RXN; also called ATP phosphohydrolase (steroid-exporting); ATP phosphohydrolase (xenobiotic-exporting); MDR protein; P-glycoprotein
H2O [inside] + ATP [inside] + 6'''-Deamino-6'''-hydroxyneomycin C [inside] => ADP [inside] + Phosphate [inside] + H+ [inside] + 6'''-Deamino-6'''-hydroxyneomycin C [outside]
  xenobiotic-transporting ATPase, rxn18806; EC 3.6.3.44; dG'0 -6.3 +/- 0.1 kcal/mol (eQuilibrator); MetaCyc 3.6.3.44-RXN; also called ATP phosphohydrolase (steroid-exporting); ATP phosphohydrolase (xenobiotic-exporting); MDR protein; P-glycoprotein
H2O [inside] + ATP [inside] + 6'''-Deamino-6'''-dehydro-6'''-oxoneomycin C [inside] => ADP [inside] + Phosphate [inside] + H+ [inside] + 6'''-Deamino-6'''-dehydro-6'''-oxoneomycin C [outside]
  xenobiotic-transporting ATPase, rxn18807; EC 3.6.3.44; dG'0 -6.3 +/- 0.1 kcal/mol (eQuilibrator); MetaCyc 3.6.3.44-RXN; also called ATP phosphohydrolase (steroid-exporting); ATP phosphohydrolase (xenobiotic-exporting); MDR protein; P-glycoprotein
H2O [inside] + ATP [inside] + 2'''-N-Acetyl-6'''-deamino-6'''-hydroxyneomycin C [inside] => ADP [inside] + Phosphate [inside] + H+ [inside] + 2'''-N-Acetyl-6'''-deamino-6'''-hydroxyneomycin C [outside]
  xenobiotic-transporting ATPase, rxn18808; EC 3.6.3.44; dG'0 -6.3 +/- 0.1 kcal/mol (eQuilibrator); MetaCyc 3.6.3.44-RXN; also called ATP phosphohydrolase (steroid-exporting); ATP phosphohydrolase (xenobiotic-exporting); MDR protein; P-glycoprotein
H2O [inside] + ATP [inside] + Lividomycin A [inside] => ADP [inside] + Phosphate [inside] + H+ [inside] + Lividomycin A [outside]
  xenobiotic-transporting ATPase, rxn18809; EC 3.6.3.44; dG'0 -6.3 +/- 0.1 kcal/mol (eQuilibrator); MetaCyc 3.6.3.44-RXN; also called ATP phosphohydrolase (steroid-exporting); ATP phosphohydrolase (xenobiotic-exporting); MDR protein; P-glycoprotein
H2O [inside] + ATP [inside] + Lividomycin B [inside] => ADP [inside] + Phosphate [inside] + H+ [inside] + Lividomycin B [outside]
  xenobiotic-transporting ATPase, rxn18810; EC 3.6.3.44; dG'0 -6.3 +/- 0.1 kcal/mol (eQuilibrator); MetaCyc 3.6.3.44-RXN; also called ATP phosphohydrolase (steroid-exporting); ATP phosphohydrolase (xenobiotic-exporting); MDR protein; P-glycoprotein
H2O [inside] + ATP [inside] + Neomycin F [inside] => ADP [inside] + Phosphate [inside] + H+ [inside] + Neomycin F [outside]
  xenobiotic-transporting ATPase, rxn18811; EC 3.6.3.44; dG'0 -6.3 +/- 0.1 kcal/mol (eQuilibrator); MetaCyc 3.6.3.44-RXN; also called ATP phosphohydrolase (steroid-exporting); ATP phosphohydrolase (xenobiotic-exporting); MDR protein; P-glycoprotein
H2O [inside] + ATP [inside] + 5''-Phosphoribostamycin [inside] => ADP [inside] + Phosphate [inside] + H+ [inside] + 5''-Phosphoribostamycin [outside]
  xenobiotic-transporting ATPase, rxn18812; EC 3.6.3.44; dG'0 -6.3 +/- 0.1 kcal/mol (eQuilibrator); MetaCyc 3.6.3.44-RXN; also called ATP phosphohydrolase (steroid-exporting); ATP phosphohydrolase (xenobiotic-exporting); MDR protein; P-glycoprotein
H2O [inside] + ATP [inside] + Ribosylparomamine [inside] => ADP [inside] + Phosphate [inside] + H+ [inside] + Ribosylparomamine [outside]
  xenobiotic-transporting ATPase, rxn18813; EC 3.6.3.44; dG'0 -6.3 +/- 0.1 kcal/mol (eQuilibrator); MetaCyc 3.6.3.44-RXN; also called ATP phosphohydrolase (steroid-exporting); ATP phosphohydrolase (xenobiotic-exporting); MDR protein; P-glycoprotein
H2O [inside] + ATP [inside] + 2'''-acetyl-6'''-hydroxyparomomycin [inside] => ADP [inside] + Phosphate [inside] + H+ [inside] + 2'''-acetyl-6'''-hydroxyparomomycin [outside]
  xenobiotic-transporting ATPase, rxn18814; EC 3.6.3.44; dG'0 -6.3 +/- 0.1 kcal/mol (eQuilibrator); MetaCyc 3.6.3.44-RXN; also called ATP phosphohydrolase (steroid-exporting); ATP phosphohydrolase (xenobiotic-exporting); MDR protein; P-glycoprotein
H2O [inside] + ATP [inside] + 6'''-hydroxyparomomycin [inside] => ADP [inside] + Phosphate [inside] + H+ [inside] + 6'''-hydroxyparomomycin [outside]
  xenobiotic-transporting ATPase, rxn18815; EC 3.6.3.44; dG'0 -6.3 +/- 0.1 kcal/mol (eQuilibrator); MetaCyc 3.6.3.44-RXN; also called ATP phosphohydrolase (steroid-exporting); ATP phosphohydrolase (xenobiotic-exporting); MDR protein; P-glycoprotein
H2O [inside] + ATP [inside] + 6'''-oxoparomomycin [inside] => ADP [inside] + Phosphate [inside] + H+ [inside] + 6'''-oxoparomomycin [outside]
  xenobiotic-transporting ATPase, rxn18816; EC 3.6.3.44; dG'0 -6.3 +/- 0.1 kcal/mol (eQuilibrator); MetaCyc 3.6.3.44-RXN; also called ATP phosphohydrolase (steroid-exporting); ATP phosphohydrolase (xenobiotic-exporting); MDR protein; P-glycoprotein
H2O [inside] + ATP [inside] + 5''-phosphoribosylparomamine [inside] => ADP [inside] + Phosphate [inside] + H+ [inside] + 5''-phosphoribosylparomamine [outside]
  xenobiotic-transporting ATPase, rxn18817; EC 3.6.3.44; dG'0 -6.3 +/- 0.1 kcal/mol (eQuilibrator); MetaCyc 3.6.3.44-RXN; also called ATP phosphohydrolase (steroid-exporting); ATP phosphohydrolase (xenobiotic-exporting); MDR protein; P-glycoprotein
H2O [inside] + ATP [inside] + gamma-L-Glutamyl-butirosin B [inside] => ADP [inside] + Phosphate [inside] + H+ [inside] + gamma-L-Glutamyl-butirosin B [outside]
  xenobiotic-transporting ATPase, rxn18818; EC 3.6.3.44; dG'0 -6.3 +/- 0.1 kcal/mol (eQuilibrator); MetaCyc 3.6.3.44-RXN; also called ATP phosphohydrolase (steroid-exporting); ATP phosphohydrolase (xenobiotic-exporting); MDR protein; P-glycoprotein
H2O [inside] + ATP [inside] + Butirosin B [inside] => ADP [inside] + Phosphate [inside] + H+ [inside] + Butirosin B [outside]
  xenobiotic-transporting ATPase, rxn18819; EC 3.6.3.44; dG'0 -6.3 +/- 0.1 kcal/mol (eQuilibrator); MetaCyc 3.6.3.44-RXN; also called ATP phosphohydrolase (steroid-exporting); ATP phosphohydrolase (xenobiotic-exporting); MDR protein; P-glycoprotein
H2O [inside] + ATP [inside] + Xylostasin [inside] => ADP [inside] + Phosphate [inside] + H+ [inside] + Xylostasin [outside]
  xenobiotic-transporting ATPase, rxn18820; EC 3.6.3.44; dG'0 -6.3 +/- 0.1 kcal/mol (eQuilibrator); MetaCyc 3.6.3.44-RXN; also called ATP phosphohydrolase (steroid-exporting); ATP phosphohydrolase (xenobiotic-exporting); MDR protein; P-glycoprotein
H2O [inside] + ATP [inside] + Amikacin [inside] => ADP [inside] + Phosphate [inside] + H+ [inside] + Amikacin [outside]
  xenobiotic-transporting ATPase, rxn18821; EC 3.6.3.44; dG'0 -6.3 +/- 0.1 kcal/mol (eQuilibrator); MetaCyc 3.6.3.44-RXN; also called ATP phosphohydrolase (steroid-exporting); ATP phosphohydrolase (xenobiotic-exporting); MDR protein; P-glycoprotein
H2O [inside] + ATP [inside] + Gentamicin A [inside] => ADP [inside] + Phosphate [inside] + H+ [inside] + Gentamicin A [outside]
  xenobiotic-transporting ATPase, rxn18822; EC 3.6.3.44; dG'0 -6.3 +/- 0.1 kcal/mol (eQuilibrator); MetaCyc 3.6.3.44-RXN; also called ATP phosphohydrolase (steroid-exporting); ATP phosphohydrolase (xenobiotic-exporting); MDR protein; P-glycoprotein
H2O [inside] + ATP [inside] + Gentamicin A2 [inside] => ADP [inside] + Phosphate [inside] + H+ [inside] + Gentamicin A2 [outside]
  xenobiotic-transporting ATPase, rxn18823; EC 3.6.3.44; dG'0 -6.3 +/- 0.1 kcal/mol (eQuilibrator); MetaCyc 3.6.3.44-RXN; also called ATP phosphohydrolase (steroid-exporting); ATP phosphohydrolase (xenobiotic-exporting); MDR protein; P-glycoprotein
H2O [inside] + ATP [inside] + gentamicin A2e [inside] => ADP [inside] + Phosphate [inside] + H+ [inside] + gentamicin A2e [outside]
  xenobiotic-transporting ATPase, rxn18824; EC 3.6.3.44; dG'0 -6.3 +/- 0.1 kcal/mol (eQuilibrator); MetaCyc 3.6.3.44-RXN; also called ATP phosphohydrolase (steroid-exporting); ATP phosphohydrolase (xenobiotic-exporting); MDR protein; P-glycoprotein
H2O [inside] + ATP [inside] + G418 [inside] => ADP [inside] + Phosphate [inside] + H+ [inside] + G418 [outside]
  xenobiotic-transporting ATPase, rxn18825; EC 3.6.3.44; dG'0 -6.3 +/- 0.1 kcal/mol (eQuilibrator); MetaCyc 3.6.3.44-RXN; also called ATP phosphohydrolase (steroid-exporting); ATP phosphohydrolase (xenobiotic-exporting); MDR protein; P-glycoprotein
H2O [inside] + ATP [inside] + JI-20B [inside] => ADP [inside] + Phosphate [inside] + H+ [inside] + JI-20B [outside]
  xenobiotic-transporting ATPase, rxn18826; EC 3.6.3.44; dG'0 -6.3 +/- 0.1 kcal/mol (eQuilibrator); MetaCyc 3.6.3.44-RXN; also called ATP phosphohydrolase (steroid-exporting); ATP phosphohydrolase (xenobiotic-exporting); MDR protein; P-glycoprotein
H2O [inside] + ATP [inside] + Gentamicin C2 [inside] => ADP [inside] + Phosphate [inside] + H+ [inside] + Gentamicin C2 [outside]
  xenobiotic-transporting ATPase, rxn18827; EC 3.6.3.44; dG'0 -6.3 +/- 0.1 kcal/mol (eQuilibrator); MetaCyc 3.6.3.44-RXN; also called ATP phosphohydrolase (steroid-exporting); ATP phosphohydrolase (xenobiotic-exporting); MDR protein; P-glycoprotein
H2O [inside] + ATP [inside] + gentamicin C2a [inside] => ADP [inside] + Phosphate [inside] + H+ [inside] + gentamicin C2a [outside]
  xenobiotic-transporting ATPase, rxn18828; EC 3.6.3.44; dG'0 -6.3 +/- 0.1 kcal/mol (eQuilibrator); MetaCyc 3.6.3.44-RXN; also called ATP phosphohydrolase (steroid-exporting); ATP phosphohydrolase (xenobiotic-exporting); MDR protein; P-glycoprotein
H2O [inside] + ATP [inside] + Gentamicin C1 [inside] => ADP [inside] + Phosphate [inside] + H+ [inside] + Gentamicin C1 [outside]
  xenobiotic-transporting ATPase, rxn18829; EC 3.6.3.44; dG'0 -6.3 +/- 0.1 kcal/mol (eQuilibrator); MetaCyc 3.6.3.44-RXN; also called ATP phosphohydrolase (steroid-exporting); ATP phosphohydrolase (xenobiotic-exporting); MDR protein; P-glycoprotein
H2O [inside] + ATP [inside] + Gentamicin X2 [inside] => ADP [inside] + Phosphate [inside] + H+ [inside] + Gentamicin X2 [outside]
  xenobiotic-transporting ATPase, rxn18830; EC 3.6.3.44; dG'0 -6.3 +/- 0.1 kcal/mol (eQuilibrator); MetaCyc 3.6.3.44-RXN; also called ATP phosphohydrolase (steroid-exporting); ATP phosphohydrolase (xenobiotic-exporting); MDR protein; P-glycoprotein
H2O [inside] + ATP [inside] + JI-20A [inside] => ADP [inside] + Phosphate [inside] + H+ [inside] + JI-20A [outside]
  xenobiotic-transporting ATPase, rxn18831; EC 3.6.3.44; dG'0 -6.3 +/- 0.1 kcal/mol (eQuilibrator); MetaCyc 3.6.3.44-RXN; also called ATP phosphohydrolase (steroid-exporting); ATP phosphohydrolase (xenobiotic-exporting); MDR protein; P-glycoprotein
H2O [inside] + ATP [inside] + Gentamicin C1a [inside] => ADP [inside] + Phosphate [inside] + H+ [inside] + Gentamicin C1a [outside]
  xenobiotic-transporting ATPase, rxn18832; EC 3.6.3.44; dG'0 -6.3 +/- 0.1 kcal/mol (eQuilibrator); MetaCyc 3.6.3.44-RXN; also called ATP phosphohydrolase (steroid-exporting); ATP phosphohydrolase (xenobiotic-exporting); MDR protein; P-glycoprotein
H2O [inside] + ATP [inside] + gentamicin B [inside] => ADP [inside] + Phosphate [inside] + H+ [inside] + gentamicin B [outside]
  xenobiotic-transporting ATPase, rxn18833; EC 3.6.3.44; dG'0 -6.3 +/- 0.1 kcal/mol (eQuilibrator); MetaCyc 3.6.3.44-RXN; also called ATP phosphohydrolase (steroid-exporting); ATP phosphohydrolase (xenobiotic-exporting); MDR protein; P-glycoprotein
H2O [inside] + ATP [inside] + gentamicin B1 [inside] => ADP [inside] + Phosphate [inside] + H+ [inside] + gentamicin B1 [outside]
  xenobiotic-transporting ATPase, rxn18834; EC 3.6.3.44; dG'0 -6.3 +/- 0.1 kcal/mol (eQuilibrator); MetaCyc 3.6.3.44-RXN; also called ATP phosphohydrolase (steroid-exporting); ATP phosphohydrolase (xenobiotic-exporting); MDR protein; P-glycoprotein
H2O [inside] + ATP [inside] + Fortimicin KL1 [inside] => ADP [inside] + Phosphate [inside] + H+ [inside] + Fortimicin KL1 [outside]
  xenobiotic-transporting ATPase, rxn18835; EC 3.6.3.44; dG'0 -6.3 +/- 0.1 kcal/mol (eQuilibrator); MetaCyc 3.6.3.44-RXN; also called ATP phosphohydrolase (steroid-exporting); ATP phosphohydrolase (xenobiotic-exporting); MDR protein; P-glycoprotein
H2O [inside] + ATP [inside] + Premithramycin A2' [inside] => ADP [inside] + Phosphate [inside] + H+ [inside] + Premithramycin A2' [outside]
  xenobiotic-transporting ATPase, rxn18836; EC 3.6.3.44; dG'0 -6.3 +/- 0.1 kcal/mol (eQuilibrator); MetaCyc 3.6.3.44-RXN; also called ATP phosphohydrolase (steroid-exporting); ATP phosphohydrolase (xenobiotic-exporting); MDR protein; P-glycoprotein
H2O [inside] + ATP [inside] + Premithramycin A3 [inside] => ADP [inside] + Phosphate [inside] + H+ [inside] + Premithramycin A3 [outside]
  xenobiotic-transporting ATPase, rxn18837; EC 3.6.3.44; dG'0 -6.3 +/- 0.1 kcal/mol (eQuilibrator); MetaCyc 3.6.3.44-RXN; also called ATP phosphohydrolase (steroid-exporting); ATP phosphohydrolase (xenobiotic-exporting); MDR protein; P-glycoprotein
H2O [inside] + ATP [inside] + Premithramycin A3 [inside] => ADP [inside] + Phosphate [inside] + H+ [inside] + Premithramycin A3 [outside]
  xenobiotic-transporting ATPase, rxn18838; EC 3.6.3.44; dG'0 -6.3 +/- 0.1 kcal/mol (eQuilibrator); MetaCyc 3.6.3.44-RXN; also called ATP phosphohydrolase (steroid-exporting); ATP phosphohydrolase (xenobiotic-exporting); MDR protein; P-glycoprotein
H2O [inside] + ATP [inside] + premithramycin A4 [inside] => ADP [inside] + Phosphate [inside] + H+ [inside] + premithramycin A4 [outside]
  xenobiotic-transporting ATPase, rxn18839; EC 3.6.3.44; dG'0 -6.3 +/- 0.1 kcal/mol (eQuilibrator); MetaCyc 3.6.3.44-RXN; also called ATP phosphohydrolase (steroid-exporting); ATP phosphohydrolase (xenobiotic-exporting); MDR protein; P-glycoprotein
H2O [inside] + ATP [inside] + 3A-Deolivosylpremithramycin B [inside] => ADP [inside] + Phosphate [inside] + H+ [inside] + 3A-Deolivosylpremithramycin B [outside]
  xenobiotic-transporting ATPase, rxn18840; EC 3.6.3.44; dG'0 -6.3 +/- 0.1 kcal/mol (eQuilibrator); MetaCyc 3.6.3.44-RXN; also called ATP phosphohydrolase (steroid-exporting); ATP phosphohydrolase (xenobiotic-exporting); MDR protein; P-glycoprotein
H2O [inside] + ATP [inside] + Premithramycin B [inside] => ADP [inside] + Phosphate [inside] + H+ [inside] + Premithramycin B [outside]
  xenobiotic-transporting ATPase, rxn18841; EC 3.6.3.44; dG'0 -6.3 +/- 0.1 kcal/mol (eQuilibrator); MetaCyc 3.6.3.44-RXN; also called ATP phosphohydrolase (steroid-exporting); ATP phosphohydrolase (xenobiotic-exporting); MDR protein; P-glycoprotein
H2O [inside] + ATP [inside] + premithramycin B lactone [inside] => ADP [inside] + Phosphate [inside] + H+ [inside] + premithramycin B lactone [outside]
  xenobiotic-transporting ATPase, rxn18842; EC 3.6.3.44; dG'0 -6.3 +/- 0.1 kcal/mol (eQuilibrator); MetaCyc 3.6.3.44-RXN; also called ATP phosphohydrolase (steroid-exporting); ATP phosphohydrolase (xenobiotic-exporting); MDR protein; P-glycoprotein
H2O [inside] + ATP [inside] + Mithramycin DK [inside] => ADP [inside] + Phosphate [inside] + H+ [inside] + Mithramycin DK [outside]
  xenobiotic-transporting ATPase, rxn18843; EC 3.6.3.44; dG'0 -6.3 +/- 0.1 kcal/mol (eQuilibrator); MetaCyc 3.6.3.44-RXN; also called ATP phosphohydrolase (steroid-exporting); ATP phosphohydrolase (xenobiotic-exporting); MDR protein; P-glycoprotein
H2O [inside] + ATP [inside] + Toyomycin [inside] => ADP [inside] + Phosphate [inside] + H+ [inside] + Toyomycin [outside]
  xenobiotic-transporting ATPase, rxn18844; EC 3.6.3.44; dG'0 -6.3 +/- 0.1 kcal/mol (eQuilibrator); MetaCyc 3.6.3.44-RXN; also called ATP phosphohydrolase (steroid-exporting); ATP phosphohydrolase (xenobiotic-exporting); MDR protein; P-glycoprotein
H2O [inside] + ATP [inside] + olivomycin A [inside] => ADP [inside] + Phosphate [inside] + H+ [inside] + olivomycin A [outside]
  xenobiotic-transporting ATPase, rxn18845; EC 3.6.3.44; dG'0 -6.3 +/- 0.1 kcal/mol (eQuilibrator); MetaCyc 3.6.3.44-RXN; also called ATP phosphohydrolase (steroid-exporting); ATP phosphohydrolase (xenobiotic-exporting); MDR protein; P-glycoprotein